Gentiobiose
KEGG glycan G00273
Also called: Gycomoside 1; Amygdalin; Andirobicin C gentiobioside; Bruceacanthinoside; Bruceolline; Clinoposaponin X; Fevicordin F gentiobioside; (Glc)2

## Properties
* Mass: 342.3
* Composition: (Glc)2

## Cross-references
* CCSD
* :
* 2170
* 3174
* 4741
* 10109
* 10117
* 10122
* 12093
* 14924
* 14936
* 16876
* 17444
* 23541
* 23596
* 26965
* 31264
* 31349
* 31441
* 31446
* 32483
* 32976
* 33704
* 34225
* 35680
* 35681
* 36772
* 36800
* 37198
* 37446
* 38743
* 38907
* 38913
* 38942
* 39009
* 39042
* 39043
* 39120
* 40256
* 41152
* 41288
* 41289
* 41290
* 41436
* 41437
* 41632
* 41679
* 41707
* 44864
* 45669
* 47236
* 47269
* 47278
* 47295
* 47296
* 48402
* 48496
* 48854
* 48855
* 48856
* 49394
* 49829
* 49921
* 50070
* 50076
* 50086
* 50517
* 50518
* GlyTouCan:
* G54631HK
* JCGGDB:
* JCGG-STR014664
